MNXR159457: reaction in the MetaNetX namespace

Reaction: Glycerophosphoglycoglycerolipid (MNXM1093075) + Phosphatidylglycerol ditetradecanoyl (MNXM1093980) + D-alanine (MNXM1105731) = Lipoteichoic acid (MNXM1093317)
Not balanced or not checked.
Compounds:
- Glycerophosphoglycoglycerolipid (MNXM1093075; biggM:gpgl)
- Phosphatidylglycerol ditetradecanoyl (MNXM1093980; biggM:phosglcditetdec)
- D-alanine (MNXM1105731; chebi:57416), C3H7NO2, charge 0, SMILES C[C@@H]([NH3+])C(=O)[O-]
- Lipoteichoic acid (MNXM1093317; biggM:lpteichoic)

The same reaction in each source database:
- BiGG LPTAB2: Lipoteichoic acid = D-Alanine + Glycerophosphoglycoglycerolipid + Phosphatidylglycerol ditetradecanoyl
